Pathway: cellulose degradation
Organism: Ruminiclostridium cellulolyticum (strain ATCC 35319 / DSM 5812 / JCM 6584 / H10) (Clostridium cellulolyticum)

Class: Glycan metabolism

Member: Endoglucanase C, gene celCCC (Ccel_0730), UniProt P37699, EC 3.2.1.4
  Endohydrolysis of (1->4)-beta-D-glucosidic linkages in cellulose, lichenin and cereal beta-D-glucans.
  Function: The biological conversion of cellulose to glucose generally requires three types of hydrolytic enzymes: (1) Endoglucanases which cut internal beta-1,4-glucosidic bonds; (2) Exocellobiohydrolases that cut the disaccharide cellobiose from the non-reducing end of the cellulose polymer chain; (3) Beta-1,4-glucosidases which hydrolyze the cellobiose and other short cello-oligosaccharides to glucose.
Member: Endoglucanase D, gene celCCD (Ccel_0840), UniProt P25472, EC 3.2.1.4
  Endohydrolysis of (1->4)-beta-D-glucosidic linkages in cellulose, lichenin and cereal beta-D-glucans.
  Function: The biological conversion of cellulose to glucose generally requires three types of hydrolytic enzymes: (1) Endoglucanases which cut internal beta-1,4-glucosidic bonds; (2) Exocellobiohydrolases that cut the disaccharide cellobiose from the non-reducing end of the cellulose polymer chain; (3) Beta-1,4-glucosidases which hydrolyze the cellobiose and other short cello-oligosaccharides to glucose.
Member: Endoglucanase G, gene celCCG (Ccel_0731), UniProt P37700, EC 3.2.1.4
  Endohydrolysis of (1->4)-beta-D-glucosidic linkages in cellulose, lichenin and cereal beta-D-glucans.
  Function: The biological conversion of cellulose to glucose generally requires three types of hydrolytic enzymes: (1) Endoglucanases which cut internal beta-1,4-glucosidic bonds; (2) Exocellobiohydrolases that cut the disaccharide cellobiose from the non-reducing end of the cellulose polymer chain; (3) Beta-1,4-glucosidases which hydrolyze the cellobiose and other short cello-oligosaccharides to glucose.
